Pyriproxyfen: biotransformation pathway (enviPath, Eawag-Soil (single-step))

No major metabolites (exceeding 10% AR at any time point) were detected. Potentially relevant metabolites (exceeding5% AR at 2 consecutive time points) were 4’-OH-pyriproxyfen (max. 0.9-6.3% AR on day 1-14), and PYPAC (max. 1.0-8.6% AR on day 1-14). Besides Pyriproxyfen and the two metabolites mentioned, also DPH-pyriproxyfen ( 0.5% AR), PYPA ( 0.8% AR) and 2-OH-PY ( 0.1% AR) were identified. The maximum level of unidentified fractions accounted for 3.4-9.8% AR in six soils, and in the seventh soil individual levels of unidentified fractions were never >2.0% AR. Mineralisation of Pyriproxyfen in three soils at 25°C was significant: for pyridyl- and phenyl-label, respectively, 28% and 17% AR after 30 days (study end, one soil), 50% and 43% AR after 91 days (one soil) and 24% and 11% AR after 92-94 days (31% and 14% after 180-189 days, one soil). Mineralisation of pyridyl-labelled Pyriproxyfen in four soils at 20°C was also significant: 40-61% AR after 90 days. Non-extractable residues were also formed in significant amounts but never exceeded 70% AR: for pyridyl- and phenyl-label, respectively, at 25°C, maximum 34% and 46% AR after 30 days (study end, one soil), maximum 50% and 52% AR after 28 days (40% and 51% AR after 91 days, one soil) and 39% and 52-58% AR after 92-122 days (maximum 44% and 60% after 149 and 180 days, one soil). Formation of non-extractable residues of pyridyl-labelled Pyriproxyfen in four soils at 20°C was also significant: maximum 33-52% AR after 7-62 days, 30-49% AR after 90 days. Aerobic metabolism of Pyriproxyfen in soil proceeds by several pathways: hydroxylation of the 4- position of the terminal phenyl group to give 4’-OH-pyriproxyfen, cleavage of the ether linkage to give DPH-PYR, and dephenylation to give PYPA. Oxidative breakdown or ether cleavage of primary metabolites gives PYPA, DPH-PYR and 2-OH-PY. The ultimate and major breakdown products are CO2 and non-extractable residues

Transformation steps:
1. CC(COC1=CC=C(C=C1)OC2=CC=CC=C2)OC3=NC=CC=C3 => CC(CO)OC1=NC=CC=C1
2. CC(COC1=CC=C(C=C1)OC2=CC=CC=C2)OC3=NC=CC=C3 => CC(COC1=CC=C(C=C1)O)OC2=NC=CC=C2
3. CC(COC1=CC=C(C=C1)OC2=CC=CC=C2)OC3=NC=CC=C3 => CC(COC1=CC=C(C=C1)OC2=CC=C(C=C2)O)OC3=NC=CC=C3
4. CC(CO)OC1=NC=CC=C1 => 2-OH-PY (C1=CC(=NC=C1)O)
5. CC(CO)OC1=NC=CC=C1 => CC(CC(=O)O)OC1=NC=CC=C1
6. CC(COC1=CC=C(C=C1)O)OC2=NC=CC=C2 => CC(CC(=O)O)OC1=NC=CC=C1
7. CC(COC1=CC=C(C=C1)O)OC2=NC=CC=C2 => CC(CO)OC1=NC=CC=C1
8. CC(COC1=CC=C(C=C1)OC2=CC=C(C=C2)O)OC3=NC=CC=C3 => CC(CO)OC1=NC=CC=C1
9. CC(COC1=CC=C(C=C1)OC2=CC=C(C=C2)O)OC3=NC=CC=C3 => 2-OH-PY (C1=CC(=NC=C1)O)